Chlorophyll biosynthesis in Guillardia theta (Cryptophyte) (Cryptomonas phi)

Class: Porphyrin-containing compound metabolism

Member: Magnesium-chelatase subunit ChlI, gene chlI, UniProt Q39516, EC 6.6.1.1
  protoporphyrin IX + Mg(2+) + ATP + H2O = Mg-protoporphyrin IX + ADP + phosphate + 3 H(+) [RHEA:13961]
  Location: Plastid, chloroplast
